Compound: alpha-(p-Methoxyphenyl)-2-pyridineacrylonitrile
KEGG compound C15121

[Properties]
Formula: C15H12N2O
Exact mass: 236.095
Mol weight: 236.2686

[Cross-references]
PubChem: 17396118
ChEBI: 79640
NIKKAJI: J2.773.220H
